BioModels MODEL1006230117: Iancu2007_CardiacMyoscytes_cAMPsignaling

Publication: PMID 17293406

This a model from the article:
Compartmentation of cAMP signaling in cardiac myocytes: a computational study.
Iancu RV, Jones SW, Harvey RD. Biophys J 2007 May 1;92(9):3317-31 17293406 ,
Abstract:
Receptor-mediated changes in cAMP production play an essential role in sympathetic and parasympathetic regulation of the electrical, mechanical, and metabolic activity of cardiac myocytes. However, responses to receptor activation cannot be easily ascribed to a uniform increase or decrease in cAMP activity throughout the entire cell. In this study, we used a computational approach to test the hypothesis that in cardiac ventricular myocytes the effects of beta(1)-adrenergic receptor (beta(1)AR) and M(2) muscarinic receptor (M(2)R) activation involve compartmentation of cAMP. A model consisting of two submembrane (caveolar and extracaveolar) microdomains and one bulk cytosolic domain was created using published information on the location of beta(1)ARs and M(2)Rs, as well as the location of stimulatory (G(s)) and inhibitory (G(i)) G-proteins, adenylyl cyclase isoforms inhibited (AC5/6) and stimulated (AC4/7) by G(i), and multiple phosphodiesterase isoforms (PDE2, PDE3, and PDE4). Results obtained with the model indicate that: 1), bulk basal cAMP can be high ( approximately 1 microM) and only modestly stimulated by beta(1)AR activation ( approximately 2 microM), but caveolar cAMP varies in a range more appropriate for regulation of protein kinase A ( approximately 100 nM to approximately 2 microM); 2), M(2)R activation strongly reduces the beta(1)AR-induced increases in caveolar cAMP, with less effect on bulk cAMP; and 3), during weak beta(1)AR stimulation, M(2)R activation not only reduces caveolar cAMP, but also produces a rebound increase in caveolar cAMP following termination of M(2)R activity. We conclude that compartmentation of cAMP can provide a quantitative explanation for several aspects of cardiac signaling.
This model was taken from the CellML repository and automatically converted to SBML.
The original model was: Iancu RV, Jones SW, Harvey RD. (2007) - version=1.0
The original CellML model was created by:
Geoffrey Nunns
The University of Auckland


Rules and equations
- d(Gs_alpha_GTP_caveolar_G_s_protein_activation_module)/dt = RG_caveolar_beta_1_adrenergic_receptor_module * k_act2_G_s_parameters + LRG_caveolar_beta_1_adrenergic_receptor_module * k_act1_G_s_parameters - Gs_alpha_GTP_caveolar_G_s_protein_activation_module * k_hydr_G_s_parameters
- d(Gs_beta_gamma_caveolar_G_s_protein_activation_module)/dt = RG_caveolar_beta_1_adrenergic_receptor_module * k_act2_G_s_parameters + LRG_caveolar_beta_1_adrenergic_receptor_module * k_act1_G_s_parameters - Gs_alpha_GDP_caveolar_G_s_protein_activation_module * Gs_beta_gamma_caveolar_G_s_protein_activation_module * k_reas_G_s_parameters
- d(Gs_alpha_GDP_caveolar_G_s_protein_activation_module)/dt = Gs_alpha_GTP_caveolar_G_s_protein_activation_module * k_hydr_G_s_parameters - Gs_alpha_GDP_caveolar_G_s_protein_activation_module * Gs_beta_gamma_caveolar_G_s_protein_activation_module * k_reas_G_s_parameters
- d(Gi_alpha_GTP_caveolar_G_i_protein_activation_module)/dt = RG_caveolar_muscarinic_receptor_module * k_act2_G_i_parameters + LRG_caveolar_muscarinic_receptor_module * k_act1_G_i_parameters - Gi_alpha_GTP_caveolar_G_i_protein_activation_module * k_hydr_G_i_parameters
- d(Gi_beta_gamma_caveolar_G_i_protein_activation_module)/dt = RG_caveolar_muscarinic_receptor_module * k_act2_G_i_parameters + LRG_caveolar_muscarinic_receptor_module * k_act1_G_i_parameters - Gi_alpha_GDP_caveolar_G_i_protein_activation_module * Gi_beta_gamma_caveolar_G_i_protein_activation_module * k_reas_G_i_parameters
- d(Gi_alpha_GDP_caveolar_G_i_protein_activation_module)/dt = Gi_alpha_GTP_caveolar_G_i_protein_activation_module * k_hydr_G_i_parameters - Gi_alpha_GDP_caveolar_G_i_protein_activation_module * Gi_beta_gamma_caveolar_G_i_protein_activation_module * k_reas_G_i_parameters
- d(Gs_alpha_GTP_extracaveolar_G_s_protein_activation_module)/dt = RG_extracaveolar_beta_1_adrenergic_receptor_module * k_act2_G_s_parameters + LRG_extracaveolar_beta_1_adrenergic_receptor_module * k_act1_G_s_parameters - Gs_alpha_GTP_extracaveolar_G_s_protein_activation_module * k_hydr_G_s_parameters
- d(Gs_beta_gamma_extracaveolar_G_s_protein_activation_module)/dt = RG_extracaveolar_beta_1_adrenergic_receptor_module * k_act2_G_s_parameters + LRG_extracaveolar_beta_1_adrenergic_receptor_module * k_act1_G_s_parameters - Gs_alpha_GDP_extracaveolar_G_s_protein_activation_module * Gs_beta_gamma_extracaveolar_G_s_protein_activation_module * k_reas_G_s_parameters
- d(Gs_alpha_GDP_extracaveolar_G_s_protein_activation_module)/dt = Gs_alpha_GTP_extracaveolar_G_s_protein_activation_module * k_hydr_G_s_parameters - Gs_alpha_GDP_extracaveolar_G_s_protein_activation_module * Gs_beta_gamma_extracaveolar_G_s_protein_activation_module * k_reas_G_s_parameters
- d(Gi_alpha_GTP_extracaveolar_G_i_protein_activation_module)/dt = RG_extracaveolar_muscarinic_receptor_module * k_act2_G_i_parameters + LRG_extracaveolar_muscarinic_receptor_module * k_act1_G_i_parameters - Gi_alpha_GTP_extracaveolar_G_i_protein_activation_module * k_hydr_G_i_parameters
- d(Gi_beta_gamma_extracaveolar_G_i_protein_activation_module)/dt = RG_extracaveolar_muscarinic_receptor_module * k_act2_G_i_parameters + LRG_extracaveolar_muscarinic_receptor_module * k_act1_G_i_parameters - Gi_alpha_GDP_extracaveolar_G_i_protein_activation_module * Gi_beta_gamma_extracaveolar_G_i_protein_activation_module * k_reas_G_i_parameters
- d(Gi_alpha_GDP_extracaveolar_G_i_protein_activation_module)/dt = Gi_alpha_GTP_extracaveolar_G_i_protein_activation_module * k_hydr_G_i_parameters - Gi_alpha_GDP_extracaveolar_G_i_protein_activation_module * Gi_beta_gamma_extracaveolar_G_i_protein_activation_module * k_reas_G_i_parameters
- d(cAMP_cav)/dt = dcAMP_AC_56_dt - (dcAMP_cav_PDE2_dt + dcAMP_cav_PDE3_dt + dcAMP_cav_PDE4_dt) - J_cav_ecav * (cAMP_cav - cAMP_ecav) / V_cav - J_cav_cyt * (cAMP_cav - cAMP_cyt) / V_cav
- d(cAMP_ecav)/dt = dcAMP_AC_47_ecav_dt - (dcAMP_ecav_PDE2_dt + dcAMP_ecav_PDE4_dt) + J_cav_ecav * (cAMP_cav - cAMP_ecav) / V_ecav - J_ecav_cyt * (cAMP_ecav - cAMP_cyt) / V_ecav
- d(cAMP_cyt)/dt = dcAMP_AC_47_cyt_dt - (dcAMP_cyt_PDE2_dt + dcAMP_cyt_PDE3_dt + dcAMP_cyt_PDE4_dt) + J_cav_cyt * (cAMP_cav - cAMP_cyt) / V_cyt + J_ecav_cyt * (cAMP_ecav - cAMP_cyt) / V_cyt
- L_iso = {1 if time > 120 and time <= 720; otherwise 1}
- L_ach = {0 if time > 240 and time <= 540; otherwise 0}
- R_caveolar_beta_1_adrenergic_receptor_module = R_Total_caveolar_beta_1_adrenergic_receptor_module - LR_caveolar_beta_1_adrenergic_receptor_module - LRG_caveolar_beta_1_adrenergic_receptor_module - RG_caveolar_beta_1_adrenergic_receptor_module
- LR_caveolar_beta_1_adrenergic_receptor_module = L_iso * R_caveolar_beta_1_adrenergic_receptor_module / K_L_beta_1_adrenergic_parameters
- LRG_caveolar_beta_1_adrenergic_receptor_module = L_iso * R_caveolar_beta_1_adrenergic_receptor_module * Gs_alpha_beta_gamma_caveolar_G_s_protein_activation_module / (K_H_beta_1_adrenergic_parameters * K_C_beta_1_adrenergic_parameters)
- RG_caveolar_beta_1_adrenergic_receptor_module = R_caveolar_beta_1_adrenergic_receptor_module * Gs_alpha_beta_gamma_caveolar_G_s_protein_activation_module / K_C_beta_1_adrenergic_parameters
- R_caveolar_muscarinic_receptor_module = R_Total_caveolar_muscarinic_receptor_module - LR_caveolar_muscarinic_receptor_module - LRG_caveolar_muscarinic_receptor_module - RG_caveolar_muscarinic_receptor_module
- LR_caveolar_muscarinic_receptor_module = L_ach * R_caveolar_muscarinic_receptor_module / K_L_muscarinic_parameters
- LRG_caveolar_muscarinic_receptor_module = L_ach * R_caveolar_muscarinic_receptor_module * Gi_alpha_beta_gamma_caveolar_G_i_protein_activation_module / (K_H_muscarinic_parameters * K_C_muscarinic_parameters)
- RG_caveolar_muscarinic_receptor_module = R_caveolar_muscarinic_receptor_module * Gi_alpha_beta_gamma_caveolar_G_i_protein_activation_module / K_C_muscarinic_parameters
- Gs_alpha_beta_gamma_caveolar_G_s_protein_activation_module = Gs_Total_caveolar_G_s_protein_activation_module - Gs_alpha_GTP_caveolar_G_s_protein_activation_module - Gs_alpha_GDP_caveolar_G_s_protein_activation_module
- Gi_alpha_beta_gamma_caveolar_G_i_protein_activation_module = Gi_Total_caveolar_G_i_protein_activation_module - Gi_alpha_GTP_caveolar_G_i_protein_activation_module - Gi_alpha_GDP_caveolar_G_i_protein_activation_module
- R_extracaveolar_beta_1_adrenergic_receptor_module = R_Total_extracaveolar_beta_1_adrenergic_receptor_module - LR_extracaveolar_beta_1_adrenergic_receptor_module - LRG_extracaveolar_beta_1_adrenergic_receptor_module - RG_extracaveolar_beta_1_adrenergic_receptor_module
- LR_extracaveolar_beta_1_adrenergic_receptor_module = L_iso * R_extracaveolar_beta_1_adrenergic_receptor_module / K_L_beta_1_adrenergic_parameters
- LRG_extracaveolar_beta_1_adrenergic_receptor_module = L_iso * R_extracaveolar_beta_1_adrenergic_receptor_module * Gs_alpha_beta_gamma_extracaveolar_G_s_protein_activation_module / (K_H_beta_1_adrenergic_parameters * K_C_beta_1_adrenergic_parameters)
- RG_extracaveolar_beta_1_adrenergic_receptor_module = R_extracaveolar_beta_1_adrenergic_receptor_module * Gs_alpha_beta_gamma_extracaveolar_G_s_protein_activation_module / K_C_beta_1_adrenergic_parameters
- R_extracaveolar_muscarinic_receptor_module = R_Total_extracaveolar_muscarinic_receptor_module - LR_extracaveolar_muscarinic_receptor_module - LRG_extracaveolar_muscarinic_receptor_module - RG_extracaveolar_muscarinic_receptor_module
- LR_extracaveolar_muscarinic_receptor_module = L_ach * R_extracaveolar_muscarinic_receptor_module / K_L_muscarinic_parameters
- LRG_extracaveolar_muscarinic_receptor_module = L_ach * R_extracaveolar_muscarinic_receptor_module * Gi_alpha_beta_gamma_extracaveolar_G_i_protein_activation_module / (K_H_muscarinic_parameters * K_C_muscarinic_parameters)
- RG_extracaveolar_muscarinic_receptor_module = R_extracaveolar_muscarinic_receptor_module * Gi_alpha_beta_gamma_extracaveolar_G_i_protein_activation_module / K_C_muscarinic_parameters
- Gs_alpha_beta_gamma_extracaveolar_G_s_protein_activation_module = Gs_Total_extracaveolar_G_s_protein_activation_module - Gs_alpha_GTP_extracaveolar_G_s_protein_activation_module - Gs_alpha_GDP_extracaveolar_G_s_protein_activation_module
- Gi_alpha_beta_gamma_extracaveolar_G_i_protein_activation_module = Gi_Total_extracaveolar_G_i_protein_activation_module - Gi_alpha_GTP_extracaveolar_G_i_protein_activation_module - Gi_alpha_GDP_extracaveolar_G_i_protein_activation_module
- k_AC56 = (0.7 + 3.8234 * (Gs_alpha_GTP_caveolar_G_s_protein_activation_module / 1)^0.9787 / (0.1986 + (Gs_alpha_GTP_caveolar_G_s_protein_activation_module / 1)^0.9787)) * (1 + 1 / 1.4432 * (-1.0061) * (Gi_alpha_GTP_caveolar_G_i_protein_activation_module / 1)^0.8356 / (0.1918 + (Gi_alpha_GTP_caveolar_G_i_protein_activation_module / 1)^0.8356)) * MW_AC56 / 60 * 0.001
- dcAMP_AC_56_dt = k_AC56 * AC_56 * AF56 * ATP_AC56_module / (Km_ATP_AC56_module + ATP_AC56_module)
- k_AC47_ecav = (0.063 + 2.01 * (Gs_alpha_GTP_extracaveolar_G_s_protein_activation_module * 1000)^1.0043 / (31.544 + (Gs_alpha_GTP_extracaveolar_G_s_protein_activation_module * 1000)^1.0043)) * (1 + 1 / 3.01 * 49.1 * (Gi_beta_gamma_extracaveolar_G_i_protein_activation_module * 1000)^0.8921 / (25.44 + (Gi_beta_gamma_extracaveolar_G_i_protein_activation_module * 1000)^0.8921)) * MW_AC47 / 60 * 0.001
- dcAMP_AC_47_ecav_dt = k_AC47_ecav * AC_47_ecav * AF47_AC47_ecav_module * ATP_AC47_ecav_module / (Km_ATP_AC47_ecav_module + ATP_AC47_ecav_module)
- dcAMP_AC_47_cyt_dt = k_AC47_cyt * AC_47_cyt * AF47_AC47_cyt_module * ATP_AC47_cyt_module / (Km_ATP_AC47_cyt_module + ATP_AC47_cyt_module)
- dcAMP_cav_PDE2_dt = k_PDE2 * PDE2_caveolar_PDE_module * cAMP_cav / (Km_PDE2 + cAMP_cav)
- dcAMP_cav_PDE3_dt = k_PDE3 * PDE3_caveolar_PDE_module * cAMP_cav / (Km_PDE3 + cAMP_cav)
- dcAMP_cav_PDE4_dt = k_PDE4 * PDE4_caveolar_PDE_module * cAMP_cav / (Km_PDE4 + cAMP_cav)
- dcAMP_ecav_PDE2_dt = k_PDE2 * PDE2_extracaveolar_PDE_module * cAMP_ecav / (Km_PDE2 + cAMP_ecav)
- dcAMP_ecav_PDE4_dt = k_PDE4 * PDE4_extracaveolar_PDE_module * cAMP_ecav / (Km_PDE4 + cAMP_ecav)
- dcAMP_cyt_PDE2_dt = k_PDE2 * PDE2_bulk_cytoplasmic_PDE_module * cAMP_cyt / (Km_PDE2 + cAMP_cyt)
- dcAMP_cyt_PDE3_dt = k_PDE3 * PDE3_bulk_cytoplasmic_PDE_module * cAMP_cyt / (Km_PDE3 + cAMP_cyt)
- dcAMP_cyt_PDE4_dt = k_PDE4 * PDE4_bulk_cytoplasmic_PDE_module * cAMP_cyt / (Km_PDE4 + cAMP_cyt)
- V_cav = 0.01 * V_cell
- V_ecav = 0.02 * V_cell
- V_cyt = 0.5 * V_cell

Parameters
K_H_beta_1_adrenergic_parameters (K_H) = 0.035; K_L_beta_1_adrenergic_parameters (K_L) = 0.386; K_C_beta_1_adrenergic_parameters (K_C) = 8.809; K_H_muscarinic_parameters (K_H) = 0.16; K_L_muscarinic_parameters (K_L) = 11; K_C_muscarinic_parameters (K_C) = 30; k_PDE2 = 20; Km_PDE2 = 50; k_PDE3 = 1.25; Km_PDE3 = 0.08; k_PDE4 = 2.5; Km_PDE4 = 2.2
k_act1_G_s_parameters (k_act1) = 5; k_act2_G_s_parameters (k_act2) = 0.1; k_hydr_G_s_parameters (k_hydr) = 0.8; k_reas_G_s_parameters (k_reas) = 1210; k_act1_G_i_parameters (k_act1) = 2.5; k_act2_G_i_parameters (k_act2) = 0.05; k_hydr_G_i_parameters (k_hydr) = 0.8; k_reas_G_i_parameters (k_reas) = 1210; R_Total_caveolar_beta_1_adrenergic_receptor_module (R_Total) = 0.633; R_Total_caveolar_muscarinic_receptor_module (R_Total) = 0.633; Gs_alpha_GTP_caveolar_G_s_protein_activation_module (Gs_alpha_GTP) = 0.0419834; Gs_beta_gamma_caveolar_G_s_protein_activation_module (Gs_beta_gamma) = 0.0426345
Gs_alpha_GDP_caveolar_G_s_protein_activation_module (Gs_alpha_GDP) = 0.000651061; Gs_Total_caveolar_G_s_protein_activation_module (Gs_Total) = 10; Gi_alpha_GTP_caveolar_G_i_protein_activation_module (Gi_alpha_GTP) = 0.012645; Gi_beta_gamma_caveolar_G_i_protein_activation_module (Gi_beta_gamma) = 0.0132748; Gi_alpha_GDP_caveolar_G_i_protein_activation_module (Gi_alpha_GDP) = 0.00062979; Gi_Total_caveolar_G_i_protein_activation_module (Gi_Total) = 20; R_Total_extracaveolar_beta_1_adrenergic_receptor_module (R_Total) = 0.633; R_Total_extracaveolar_muscarinic_receptor_module (R_Total) = 0.633; Gs_alpha_GTP_extracaveolar_G_s_protein_activation_module (Gs_alpha_GTP) = 0.0838669; Gs_beta_gamma_extracaveolar_G_s_protein_activation_module (Gs_beta_gamma) = 0.0845229; Gs_alpha_GDP_extracaveolar_G_s_protein_activation_module (Gs_alpha_GDP) = 0.000656025; Gs_Total_extracaveolar_G_s_protein_activation_module (Gs_Total) = 10
Gi_alpha_GTP_extracaveolar_G_i_protein_activation_module (Gi_alpha_GTP) = 0.0010187; Gi_beta_gamma_extracaveolar_G_i_protein_activation_module (Gi_beta_gamma) = 0.00147525; Gi_alpha_GDP_extracaveolar_G_i_protein_activation_module (Gi_alpha_GDP) = 0.000456548; Gi_Total_extracaveolar_G_i_protein_activation_module (Gi_Total) = 1; AC_56 = 3.379; AF56 = 500; MW_AC56 = 130; ATP_AC56_module (ATP) = 5000; Km_ATP_AC56_module (Km_ATP) = 315; AC_47_ecav = 0.2; AF47_AC47_ecav_module (AF47) = 130; MW_AC47 = 130
ATP_AC47_ecav_module (ATP) = 5000; Km_ATP_AC47_ecav_module (Km_ATP) = 315; k_AC47_cyt = 0.00108; AC_47_cyt = 0.136; AF47_AC47_cyt_module (AF47) = 130; ATP_AC47_cyt_module (ATP) = 5000; Km_ATP_AC47_cyt_module (Km_ATP) = 315; PDE2_caveolar_PDE_module (PDE2) = 4.5; PDE3_caveolar_PDE_module (PDE3) = 5.6; PDE4_caveolar_PDE_module (PDE4) = 2; PDE2_extracaveolar_PDE_module (PDE2) = 0.02; PDE4_extracaveolar_PDE_module (PDE4) = 0.16
PDE2_bulk_cytoplasmic_PDE_module (PDE2) = 0.005; PDE3_bulk_cytoplasmic_PDE_module (PDE3) = 0.0075; PDE4_bulk_cytoplasmic_PDE_module (PDE4) = 0.005; cAMP_cav = 0.117504; cAMP_ecav = 1.0922; cAMP_cyt = 0.992584; V_cell = 3.8e-11; J_cav_ecav = 7.5e-15; J_cav_cyt = 7.5e-14; J_ecav_cyt = 1.5e-17